# PEX12
Type: protein
Organism: Homo sapiens
Identifier: O00623
Protein name: Peroxisome assembly protein 12

Targets:
- PEX12 up-regulates the activity of UBE2D1 by binding. PMID 19687296
- PEX12 up-regulates the activity of PEX5 by ubiquitination. PMID 19687296